beta-D-fructofuranose 2,6-bisphosphate(4-) (Homo sapiens): relations recorded in Recon X
Pathway Commons derived these pairs by rule from the database's reactions. Any PMIDs belong to those reactions, and may not test the pair.

beta-D-fructofuranose 2,6-bisphosphate(4-) is produced from D-fructose 6-phosphate(2-).
beta-D-fructofuranose 2,6-bisphosphate(4-) is used to produce D-fructose 6-phosphate(2-).